ST6GALNAC4 (Homo sapiens): relations recorded in HumanCyc
Pathway Commons derived these pairs by rule from the database's reactions. Any PMIDs belong to those reactions, and may not test the pair.

ST6GALNAC4 catalyses a step that follows the step catalysed by CMAS [PMID 11062056]; ST3GAL1 [PMID 11062056]; ST3GAL2 [PMID 8920913, 11062056]; ST3GAL3 [PMID 8333853, 11062056]; ST6GALNAC2 [PMID 11062056]; ST6GALNAC3 [PMID 11062056]; ST6GALNAC5 [PMID 11062056]; ST6GALNAC6 [PMID 11062056].
ST6GALNAC4 catalyses a step that precedes the step catalysed by CMPK1 [PMID 11062056, 11912132]; CMPK2 [PMID 11062056].
ST6GALNAC4 controls consumption of CMP-N-acetyl-beta-neuraminate(2-) [PMID 10536037, 10742600, 11062056, 12668675, 16474139, 17123352]; alpha-N-acetylneuraminyl-2,3-beta-D-galactosyl-1,3-N-acetyl-D-galactosaminyl group [PMID 11062056].
ST6GALNAC4 controls production of beta-N-acetylneuraminyl-2,3-beta-D-galactosyl-1,3-(beta-N-acetylneuraminyl-2,6)-N-acetyl-D-galactosaminyl group [PMID 11062056]; cytidine 5'-monophosphate(2-) [PMID 10536037, 10742600, 11062056, 12668675, 17123352].